naringin
Felis catus, Comparative Toxicogenomics Database, MeSH C005274

Interactions in context:
- [Hesperidin co-treated with naringin] results in decreased expression of HP protein (PMID 22005428)
- [Hesperidin co-treated with naringin] results in decreased expression of IFNG mRNA (PMID 22005428)
- [Hesperidin co-treated with naringin] results in decreased expression of ORM1 protein (PMID 22005428)
